Liraglutide attenuates diabetes-associated neointima formation and pathogenic EndMT via the AMPK pathway
Liraglutide Inhibits Endothelial-to-Mesenchymal Transition and Attenuates Neointima Formation after Endovascular Injury in Streptozotocin-Induced Diabetic Mice. Tzu-Hsien Tsai, et al. Cells. 2019 Jun;8(6):589. PMC6628350, F8

Liraglutide attenuates diabetes-associated neointima formation and pathogenic EndMT via the AMPK pathway. (a) The proposed underlying mechanisms of the therapeutic effects of liraglutide on the attenuation of a diabetes-associated vascular injury. Upon diabetic conditions such as hyperglycaemia in combination with pro-inflammatory stimulation by IL-1β, endothelial cells undergo the pathogenic EndMT process with increased mesenchymal marker expression (vimentin and SM22α). Liraglutide, a GLP-1 agonist, activates downstream AMPK signaling via GLP-1R and attenuates diabetic insult-induced EndMT in endothelial cells. (b) In vivo, endothelium-derived smooth muscle-like cells contribute to the progression of neointima formation after a wire-induced carotid artery injury. Reduced neointima formation in diabetic mice upon liraglutide treatment may be partially attributed to the reduced EndMT process.

Candidate Homo sapiens genes, from OCR of the figure and alias matching: IL1B, SMAD2, SMAD3
